Candidate Homo sapiens genes, from OCR of the figure and alias matching: IL13RA1, IL13, TGFB1, TGFB2, IL4, IL6, TGFB3

Caption: Proposed signaling pathway. Schistosoma antigens trigger the release of interleukin (IL)-4 and IL-13 by early-responding leukocytes in the periegg granuloma, including dendritic cells, type 2 helper T (CD4+ Th2) cells, macrophages, and basophils. The IL-4 is received by the two IL-4 receptors: receptor 1 consists of the IL-4Rα protein and the common γ-chain protein, and receptor 2 consists of the IL-4Rα protein and the IL-13Rα1 protein. The IL-13 is received by the two IL-13 receptors: the first is the same as the IL-4 type 2 receptor, and the second is IL-13Rα2, which is thought to be a decoy (nonsignaling) receptor. Potential cells receiving the IL-4 and IL-13 stimulus includes macrophages, eosinophils, and pulmonary vascular cells. These cells, in turn, release transforming growth factor β (TGF-β), which leads to pulmonary vascular remodeling in pulmonary vascular smooth muscle and endothelial cells. IL-6 signaling, via the IL-6 receptor (IL-6R) and phospho-STAT3 and not regulated by IL-4/IL-13, has a suppressive effect on pulmonary hypertension due to Schistosoma exposure. Solid lines indicate relatively direct effects, and dashed lines indicate relatively indirect effects.
Paper: Schistosomiasis and the pulmonary vasculature (2013 Grover Conference series). Brian B. Graham, et al. Pulm Circ. 2014 Sep;4(3):353-362. PMC4278594, F5
Pathway figure: Proposed signaling pathway
